ZNF44 (Homo sapiens): relations recorded in Comparative Toxicogenomics Database
Gene-to-gene relations here were derived automatically, often by joining two papers through a shared chemical. They need not mean that one gene acts on the other.

ZNF44 has its expression controlled by NOG [PMID 27188386].
ZNF44 is affected by N(alpha)-methyl-L-tryptophan [PMID 31054353]; Resveratrol [PMID 23557933]; Vitamin E [PMID 19244175]; acrylamide [PMID 32763439]; aflatoxin B1 [PMID 30157460]; all-trans-retinoic acid [PMID 33167477]; aristolochic acid A [PMID 33212167]; benzo[a]pyrene [PMID 27901495]; butanal [PMID 26079696]; cadmium atom [PMID 35301059]; cisplatin [PMID 27594783]; copper(II) sulfate [PMID 19549813]; coumestrol [PMID 19167446]; cyclosporin A [PMID 25562108]; dorsomorphin [PMID 27188386]; geraniol [PMID 27683099]; hydroquinone [PMID 31256213]; lead(0) [PMID 31636367]; methotrexate [PMID 24449571]; methylmercury chloride [PMID 28001369]; nickel atom [PMID 25583101]; phenylmercury acetate [PMID 26272509, 27188386]; quercetin [PMID 21632981]; testosterone enanthate [PMID 17440010]; trichostatin A [PMID 24935251].
ZNF44 is affected by urethane [PMID 28818685]; valproic acid [PMID 23179753, 25979313, 28001369]; vanadyl sulfate [PMID 16330358].